Organism: Homo sapiens

Regulation collected from pathway and interaction resources:
- GRB2 (Growth factor receptor-bound protein 2) activates [this gene product] [Adhesome, HINT, HPRD, InnateDB, IntAct, Li2012, Lit-BM-17, NetPath, SPIKE, Wang; PMID 10207103, 11406576, 15558030, 18692475, 7478592, 7809090, 8900182, 9013873, 16339550, 29997244, 31467278, 8647120, 7651724, 8621483, 16713569]
- CD28 (T-cell-specific surface glycoprotein CD28) acts on [this gene product] [ACSN, TCRcuration; PMID 10426994, 11034388, 11907067, 1313950, 15197224, 15536084, 16713974, 22437870, 23109003, 26192618, 7523569, 9359474]
- LCK (Tyrosine-protein kinase Lck) activates [this gene product] [ELM, HPRD, HPRD-phos, NetworKIN, PhosphoNetworks, PhosphoPoint, PhosphoSite, REACH, SIGNOR, SPIKE, Wang, iPTMnet, phosphoELM; PMID 17050525, 10669745, 15699036, 16285729, 17570479, 898671, 10636924, 15708849, 20028078, 24332539, 11955434, 11005864]
- RAC1 (Ras-related C3 botulinum toxin substrate 1) activates [this gene product] [Adhesome, HINT, HPRD, Lit-BM-17, NetPath, SPIKE, Wang; PMID 10592173, 10744696, 11287617, 11790798, 16397238, 18488041, 18511940, 8990121, 9601639, 18589439, 32203420, 10727406]
- ZAP70 (Tyrosine-protein kinase ZAP-70) activates [this gene product] [BioGRID, HINT, HPRD, Li2012, PhosphoPoint, REACH, RLIMS-P, SIGNOR, SPIKE, TCRcuration, Wang; PMID 7798261, 9151714, 16339550, 23758320, 23620790, 10395678, 16189514, 11859198, 14757747, 15751964, 23109003]
- CBL (E3 ubiquitin-protein ligase CBL) inhibits [this gene product] [Adhesome, BioGRID, HINT, HPRD, InnateDB, Li2012, Lit-BM-17, SPIKE, Wang; PMID 11313921, 11331248, 16356860, 18835194, 9200440, 12881521, 11133830, 16289966, 19635790, 16713569]
- SYK (Tyrosine-protein kinase SYK) activates [this gene product] [Adhesome, Cui2007, HINT, HPRD, InnateDB, Lit-BM-17, NetPath, PhosphoPoint, REACH, SIGNOR, SPIKE, Wang, iPTMnet; PMID 10592173, 11262396, 11331248, 8900182, 8986718, 9151714, 10092764, 19179667, 16189514]
- SH3BP2 (SH3 domain-binding protein 2) acts on [this gene product] [HINT, HPRD, IntAct, Lit-BM-17, NetPath, SPIKE, TCRcuration, Wang; PMID 11390470, 15345594, 17306257, 20439986, 15751964, 11859198, 14757747, 23109003]
- FYN (Tyrosine-protein kinase Fyn) activates [this gene product] [ACSN, Adhesome, BioGRID, HPRD, Lit-BM-17, NCI-PID, PhosphoPoint, Reactome, SIGNOR, SPIKE, Wang; PMID 15699036, 9822663, 11262396, 15933714, 9438848, 11005864, 16713569]
- PLCG1 (1-phosphatidylinositol 4,5-bisphosphate phosphodiesterase gamma-1) activates [this gene product] [Adhesome, HPRD, Lit-BM-17, SPIKE, Wang; PMID 10592173, 11094073, 16467851, 17050525, 17054426, 9891995, 16713569]
- EGFR (Epidermal growth factor receptor) activates [this gene product] [CancerCellMap, Cui2007, HINT, HPRD, Li2012, Lit-BM-17, NetPath, PhosphoPoint, SPIKE, Wang; PMID 10938113, 22973453, 24658140, 25402006, 16273093]
- PIK3R1 (Phosphatidylinositol 3-kinase regulatory subunit alpha) activates [this gene product] [HINT, InnateDB, SPIKE, Wang; PMID 11331248, 17050525, 9162069, 9891995, 16713569]
- RHOA (Transforming protein RhoA) activates [this gene product] [Adhesome, HINT, HPRD, SPIKE; PMID 10592173, 16397238, 18511940, 9601639, 32203420]
- ABL1 (Tyrosine-protein kinase ABL1) activates [this gene product] [Adhesome, HINT, IntAct, Lit-BM-17, PhosphoSite, SIGNOR, SignaLink3, iPTMnet; PMID 11790798, 19234221, 23325923, 23331499]
- LAT (Linker for activation of T-cells family member 1) activates [this gene product] [HINT, HPRD, Li2012, NetPath, SIGNOR, SPIKE, TCRcuration, Wang; PMID 11368773, 12186560, 16713569, 23109003]
- PTPN11 (Tyrosine-protein phosphatase non-receptor type 11) inhibits [this gene product] [Adhesome, NCI-PID, Wang; PMID 10592173, 15933714, 9438848, 9822663]
- PTPN6 (Tyrosine-protein phosphatase non-receptor type 6) inhibits [this gene product] [Adhesome, Cui2007, HPRD, SIGNOR, SPIKE, Wang; PMID 10592173, 8632004, 30567306, 16189514]
- CD19 (B-lymphocyte antigen CD19) activates [this gene product] [BioGRID, Cui2007, HPRD, NetPath, SIGNOR, SPIKE, Wang; PMID 7528218, 10706702, 25673924]
- HRAS (GTPase HRas) activates [this gene product] [Adhesome, HPRD, InnateDB, SPIKE; PMID 8289830, 8554611, 16713569]
- ITK (Tyrosine-protein kinase ITK/TSK) acts on [this gene product] [SPIKE, TCRcuration, Wang; PMID 15661896, 12186560, 23109003]
- PRKCQ (Protein kinase C theta type) acts on [this gene product] [HPRD, PhosphoPoint, SPIKE; PMID 10725744, 14673152, 21487479]
- SRC (Proto-oncogene tyrosine-protein kinase Src) activates [this gene product] [Adhesome, Li2012, SIGNOR; PMID 1311423, 1531699, 28930674]
- TYK2 (Non-receptor tyrosine-protein kinase TYK2) acts on [this gene product] [HPRD, InnateDB, PhosphoPoint, SPIKE; PMID 10673353, 9038355, 16189514]
- VAV2 (Guanine nucleotide exchange factor VAV2) acts on [this gene product] [ACSN, NetPath; PMID 11080163, 12165654, 19858206]
- BLNK (B-cell linker protein) activates [this gene product] [Cui2007, HPRD, Li2012, NetPath, SPIKE, Wang; PMID 9697839, 16189514]
- DNM2 (Dynamin-2) activates [this gene product] [Adhesome, HPRD, NetPath, SIGNOR, Wang; PMID 15696170, 23537630]
- ERBB2 (Receptor tyrosine-protein kinase erbB-2) acts on [this gene product] [HINT, PhosphoPoint, SPIKE; PMID 22973453, 16273093]
- ERBB3 (Receptor tyrosine-protein kinase erbB-3) acts on [this gene product] [HINT, PhosphoPoint, SPIKE; PMID 22973453, 16273093]
- INSR (Insulin receptor) activates [this gene product] [Adhesome, HPRD, PhosphoPoint, Wang; PMID 11094073, 7535775]
- JAK2 (Tyrosine-protein kinase JAK2) acts on [this gene product] [BioGRID, HPRD, PhosphoPoint; PMID 7530656, 9162069]
- MAPK1 (Mitogen-activated protein kinase 1) activates [this gene product] [Adhesome, HPRD, InnateDB, NetPath, PhosphoPoint, SPIKE, Wang; PMID 8900182, 9013873]
- MERTK (Tyrosine-protein kinase Mer) activates [this gene product] [HPRD, InnateDB, SignaLink3; PMID 12920122, 23331499]
- PIK3CA (Phosphatidylinositol 4,5-bisphosphate 3-kinase catalytic subunit alpha isoform) activates [this gene product] [Adhesome, Cui2007, Wang; PMID 11094073, 9891995]
- PTK2B (Protein-tyrosine kinase 2-beta) acts on [this gene product] [Adhesome, HPRD, NetPath, PhosphoPoint, SPIKE, Wang; PMID 10867021, 16713569]
- RAF1 (RAF proto-oncogene serine/threonine-protein kinase) acts on [this gene product] [HPRD, PhosphoPoint, SPIKE; PMID 8900182, 16189514]
- SOCS1 (Suppressor of cytokine signaling 1) inhibits [this gene product] [BioGRID, Cui2007, HPRD, NetPath, SIGNOR, Wang; PMID 10747851, 10022833]
- SPI1 (Transcription factor PU.1) activates [this gene product] [InnateDB, SPIKE, Wang; PMID 19747912, 11835402]
- BCR (Breakpoint cluster region protein) acts on [this gene product] [HPRD, PhosphoPoint; PMID 11790798]
- BTK (Tyrosine-protein kinase BTK) acts on [this gene product] [HPRD, PhosphoPoint; PMID 9201297]
- CUL2+ELOB+ELOC+RBX1+VHL complex inhibits [this gene product] [SIGNOR; PMID 10747851]
- CXCL12 (Stromal cell-derived factor 1) acts on [this gene product] [BEL-Large-Corpus, Wang; PMID 19696767]
- HCK (Tyrosine-protein kinase HCK) acts on [this gene product] [HPRD, PhosphoPoint; PMID 9400828]
- IL6ST (Interleukin-6 receptor subunit beta) activates [this gene product] [HPRD, InnateDB, NetPath, SPIKE, Wang; PMID 9013873]
- ITGB2 (Integrin beta-2) activates [this gene product] [Adhesome, Wang; PMID 19234221]
- MET (Hepatocyte growth factor receptor) acts on [this gene product] [HPRD, PhosphoPoint; PMID 15546961]
- NEK3 (Serine/threonine-protein kinase Nek3) acts on [this gene product] [HPRD, PhosphoPoint; PMID 15618286]
- PTPN12 (Tyrosine-protein phosphatase non-receptor type 12) inhibits [this gene product] [Adhesome, Wang; PMID 16513648]
- TEC (Tyrosine-protein kinase Tec) activates [this gene product] [Cui2007, HPRD, NetPath, PhosphoPoint, SPIKE, Wang; PMID 7651724]
- Signalling regulators without a cited paper, each activates [this gene product]: B2M, CD8A, CD8B, FCER1A, FCER1G, GNA12, GNA13, GNAQ, GNB1, GNGT1, HLA-A, IL6, IL6R, ITGAL, JAK1, KITLG, LMO4, LPAR3, MS4A2, PLCG2, PPP1R14A, TXK [Wang]; HCST, KIT, LYN [Cui2007, Wang]
- Signalling regulators without a cited paper, each inhibits [this gene product]: CD247, CD3D, CD3E, IDO1 [Wang]
- SPI1 (Transcription factor PU.1) induces transcription of [this gene product] [ARACNe-GTEx, DoRothEA-A, ENCODE-proximal, ExTRI, FANTOM4, GEREDB, HOCOMOCO, PAZAR, TFactS, DoRothEA confidence A; PMID 11835402]
- Transcription factors without a cited paper, each regulates transcription of [this gene product]: NFKB1 [HOCOMOCO, RegNetwork, TRED, DoRothEA confidence C]
- Phosphorylation at Tyr142 by LCK [HPRD, KEA, PhosphoNetworks, PhosphoSite, SIGNOR, phosphoELM; PMID 10669745, 16285729]
- Phosphorylation at Tyr160 by LCK [HPRD, KEA, PhosphoNetworks, PhosphoSite, SIGNOR, phosphoELM; PMID 10669745, 15699036, 16285729]
- Phosphorylation at Tyr174 by LCK [HPRD, KEA, PhosphoNetworks, PhosphoSite, REACH, SIGNOR, phosphoELM; PMID 10669745, 17570479, 898671, 11955434]; ABL1 [PhosphoSite]
- Phosphorylation at Tyr267 by ABL1 [PhosphoSite]
- Binding partners, no direction known: ARHGDIA [HPRD, MPPI; PMID 10664460]; ARHGDIB [HPRD, Lit-BM-17, MPPI, NetPath, SPIKE, Wang; PMID 10664460, 12386169]; CBLB [BioGRID, HPRD, Lit-BM-17, SPIKE; PMID 11857085, 9399639, 16189514]; CRK [Adhesome, HPRD, NetPath, SPIKE, Wang; PMID 8621483]; CXCR4 [HPRD, Wang; PMID 15618472]; EPOR [HPRD, SPIKE; PMID 9162069, 16713569]; EZH2 [HPRD, Lit-BM-17, SPIKE; PMID 10780782, 8649418, 15882624, 16189514]; GAB2 [Cui2007, Wang]; HNRNPK [HINT, HPRD, NetPath, SPIKE, Wang; PMID 7862126, 8051112, 15860232, 16713569]; LCP2 [BioGRID, Cui2007, HINT, HPRD, InnateDB, IntAct, NetPath, SPIKE, Wang; PMID 8703037, 10347175, 11331248, 15388330, 21725281, 8673706, 9047237, 9846482, 9341187, 16189514]; NCK1 [NetPath, Wang; PMID 9846482]; RACGAP1 [HPRD, SPIKE; PMID 10748082, 16189514]; SHB [HPRD, NetPath, SPIKE, Wang; PMID 12084069]; SHC1 [Adhesome, HPRD, Wang; PMID 11094073, 15688026]; SIAH2 [HPRD, Lit-BM-17, SPIKE; PMID 10207103, 16713569]; SLA [HPRD, SPIKE; PMID 10662792, 16189514]; TUBA4A [HPRD, NetPath; PMID 8530437]; TUBB [BioGRID, HPRD, NetPath; PMID 9880513, 8530437]; [this gene product] [HINT, NetPath; PMID 18589439, 20141838, 10727406, 12386169, 19858206, 7651724, 8530437, 8621483, 9013873]; XRCC6 [HPRD, Lit-BM-17, SPIKE; PMID 8524317, 16713569]; ZNF655 [HPRD, Lit-BM-17, SPIKE; PMID 15558030, 17145710]; ZYX [Adhesome, HPRD, SPIKE, Wang; PMID 8622875, 16713569]

Intercellular roles and location: intracellular
NetPath pathways: B cell receptor (BCR); Epidermal growth factor receptor (EGFR); Interleukin-2 (IL-2); Interleukin-3 (IL-3); Interleukin-5 (IL-5); Interleukin-6 (IL-6); Kit Receptor; Prolactin; T Cell Receptor (TCR); Tumor necrosis factor (TNF) alpha
SignaLink pathways: B-cell receptor; Innate immune pathways; Receptor tyrosine kinase; T-cell receptor

Target: VAV1
Identifier: P15498
Protein name: Proto-oncogene vav